MNXR176451: retinyl ester hydrolase

Reaction: 11-cis-retinol (MNXM1363772) + Fatty-Acids (MNXM728578) = an 11-cis-retinyl ester (MNXM9666) + H2O (WATER)
Not balanced or not checked.
Compounds:
- 11-cis-retinol (MNXM1363772; chebi:16302), C20H30O, charge 0, SMILES CC1=C(/C=C/C(C)=C/C=C\C(C)=C\CO)C(C)(C)CCC1
- Fatty-Acids (MNXM728578; seedM:cpd27058), CHO2*, charge 0, SMILES [*]C(=O)O[H]
- an 11-cis-retinyl ester (MNXM9666; metacycM:11-Cis-Retinyl-Esters), C21H29O2*, charge 0, SMILES [*]C(=O)OC/C=C(C)/C=C\C=C(C)\C=C\C1=C(C)CCCC1(C)C
- H2O (WATER; mnx:WATER), H2O, charge 0, SMILES [H]O[H]
EC numbers: 3.1.1.63 (11-cis-retinyl-palmitate hydrolase)

The same reaction in each source database:
- ModelSEED rxn23005 (retinyl ester hydrolase; RXN-12564.c): H2O + 11-Cis-Retinyl-Esters = H+ + 11-cis-Retinol + Fatty-Acids
